MNXR204514: reaction in the MetaNetX namespace

Reaction: 4 PMF (MNXM01) [side 1] + ubiquinol-10 (MNXM1108515) [side 1] + 2 Ferricytochrome c (MNXM1582433) [side 1] = 4 PMF (MNXM01) [side 2] + ubiquinone-10 (MNXM1364539) [side 1] + 2 Ferrocytochrome C (MNXM1582439) [side 1] + 2 H(+) (MNXM1) [side 1]
Mass and charge balanced. Transport between compartments.
Compounds:
- PMF (MNXM01; mnx:PMF), H, charge 1, SMILES [H+]
- ubiquinol-10 (MNXM1108515; chebi:64183), C59H92O4, charge 0, SMILES COC1=C(O)C(C)=C(C/C=C(\C)CC/C=C(\C)CC/C=C(\C)CC/C=C(\C)CC/C=C(\C)CC/C=C(\C)CC/C=C(\C)CC/C=C(\C)CC/C=C(\C)CCC=C(C)C)C(O)=C1OC
- Ferricytochrome c (MNXM1582433; vmhM:ficytC), C42H52FeN8O6S2, charge 1, SMILES CN=C(O)C(N)CSC(C)C1=C(C)/C2=C/C3=C(C(C)SCC(N)C(=O)[N-]C)C(C)=C(/C=C4NC(=C\C5=N/C(=C\C1=N2)C(C)=C5CCC(=O)O)/C(CCC(=O)[O-])=C\4C)N3.[Fe+3]
- ubiquinone-10 (MNXM1364539; chebi:46245), C59H90O4, charge 0, SMILES COC1=C(OC)C(=O)C(C/C=C(\C)CC/C=C(\C)CC/C=C(\C)CC/C=C(\C)CC/C=C(\C)CC/C=C(\C)CC/C=C(\C)CC/C=C(\C)CC/C=C(\C)CCC=C(C)C)=C(C)C1=O
- Ferrocytochrome C (MNXM1582439; vmhM:focytC), C42H52FeN8O6S2, charge 0, SMILES CN=C(O)C(N)CSC(C)C1=C(C)/C2=C/C3=C(C(C)SCC(N)C(=O)[N-]C)C(C)=C(/C=C4NC(=C\C5=N/C(=C\C1=N2)C(C)=C5CCC(=O)O)/C(CCC(=O)[O-])=C\4C)N3.[Fe+2]
- H(+) (MNXM1; mnx:PROTON), H, charge 1, SMILES [H+]

The same reaction in each source database:
- VMH CYOR_u10m: 2 h [mitochondrion] + 2 Ferricytochrome c [mitochondrion] + Ubiquinol-10 [mitochondrion] => 4 h [cytosol] + ubiquinone-10 [mitochondrion] + 2 Ferrocytochrome C [mitochondrion]
- VMH CYOR_u10mi: 2 h [mitochondrion] + 2 Ferricytochrome c [mitochondrion] + Ubiquinol-10 [mitochondrion] => ubiquinone-10 [mitochondrion] + 2 Ferrocytochrome C [mitochondrion] + 4 h [i]
